Influence of endophytes on rice fitness under environmental stresses
The influence of endophytes on rice fitness under environmental stresses. Showkat Ahmad Ganie, et al. Plant Mol Biol. 2022;109(4-5):447-467. PMC9213282, F2

Endophyte-Induced systemic resistance (ISR) in rice. ISR conventionally depends on JAs and ethylene signalling. Endophytes, through production of siderophores such as pseudobactin and pigments like pyocyanin, induce robust cellular defences against pathogens (De Vleesschauwer et al. , ); while through other unknown mechanisms, they impair development, fecundity and population size of rice pathogens (Le et al. ). They also promote plant growth but inhibit pathogen growth through regulating the expression of rice genes involved in ethylene signalling such as ethylene responsive factor1 (OsERF1), ETHYLENE INSENSITIVE 3-like 1 (EIL1), and JAs signalling such as jasmonate resistant1 (JAR1), tryptophan-arginine-lysine-tyrosine30 (WRKY30) (Spence et al. ). The nonconventional salicylic acid (SA)-dependent endophyte-ISR in rice can occur either through repressing JA-signalling pathway by downregulating JAmyb (Lee et al. ), or through NON-EXPRESSOR of PR1 (OsNPR1)- and OsWRKY45-mediated signalling pathways (Su et al. ; Ashajyothi et al. ), leading to the inhibition of pathogen growth on account of H2O2 burst, altered plant morphology, and phenolics production
